Text mining of the figure suggests these Homo sapiens genes: CAT, GRB2, SRC, NF1, PLN

Caption: Ras and its related pathways. See text and references [, , , , , , , , , ] for details. (1) Ras: one of the central regulators of all the pathways shown. The activity of Ras is amplified by Guanine nucleotide exchange factors (GEFs) such as Sos and reduced by GTPase-activating proteins (GAP) such as Neurofibromin 1 (NF1). Ras is activated by various receptors at the cell membrane cell, particularly GPCR. (2) Upstream activators of Ras: GPCR Various stimuli activate GPCR, mainly Angiotensin II (AngII), through its type 1 receptor (Gq), and norepinephrine through its α1-adrenergic receptor (Gq) and β-adrenergic receptor (Gs). The subunit Gαs activates adenylate cyclase, which produces cyclic adenosine monophosphate (cAMP). Gq activates phospholipase C (PLC) which hydrolyzes phosphatidylinositol-4,5-bisphosphate (PIP2) to produce inositol-1,4,5-trisphosphate (IP3) and diacyl-glycerol (DAG). IP3 releases Ca++ from the sarco-endoplasmic reticulum through the IP3 receptor (IP3R). Ca++ and DAG activate protein kinase C (PKC). Ca++ activates calcineurine and calcineurine dephosphorylates and activates the cytosolic transcription factor NFAT-3 (Nuclear Factor of Activated T cells), inducing its nuclear translocation. Gq also activates Ras directly. Gs The action of the β-adrenergic receptor through Gs enhances cardiomyocyte contraction and relaxation. cAMP activates protein kinase A (PKA) which phosphorylates the L-type calcium channel (LTCC), facilitating voltage-gated Ca++ and entry and Ca++-induced Ca++ release from the sarco-endoplasmic reticulum through the Ryanondin receptor (RyR). RyR is also phosphorylated by PKA. PKA phosphorylates phospholamban (PLN) and lifts the inhibition on the sarco-endoplasmic reticulum Ca++ ATP-ase (SERCA), further enhancing cardiomyocyte function by facilitating Ca++ cycling. Ca++ can in turn bind to calcineurin. cAMP activates the GEF-Epac (exchange protein directly activated by cAMP). (3) Downstream effectors of Ras: MAP-Kinases Ras activates the Kinase pathways ERK, JNK and p38. The ERK pathway is related to physiological hypertrophy [, , ]. In contrast, the p38 and JNK, (known as SAPKs) pathways are activated by stress-related stimuli, and mediate pathological remodeling []. Ca++/Calcineurin This is the main pathway for pathological hypertrophy, also activated by Raf. Akt pathway Ras activates Akt through PI3K, with a dual cardio-protective effect, inhibition of apoptosis and pro-survival action, through NF-kB activation and NFAT inhibition []. However, NF-kB and GSK (Glycogen Synthase Kinase) can exert either pro- or anti-apoptotic effects. Cross-talk points are shown with a red arrow: (i) between Ras and the Calcineurin pathway through Raf [, ]. (ii) Between Adenylate cyclase and Ras pathways, with activation of Ras through Epac by cAMP. (iii) activation of ERK from PKA; and: (iv) Inhibition of NFAT by GSK
Paper: Molecules linked to Ras signaling as therapeutic targets in cardiac pathologies. Manuel Ramos-Kuri, et al. Biol Res. 2021;54:23. PMC8330049, F1
Pathway figure: Molecules linked to Ras signaling as therapeutic targets in cardiac pathologies
